SynGO synapse annotation of Dstn
Organism: Mus musculus
Type: Gene Ontology causal activity model
Rationale: Figure 1c-f: confocal imaging of immunofluorescence labeling for ADF (Actin-depolymerizing factor, gene DSTN), Synaptophysin (SYP) and PSD-95 (DLG4) in cultured hippocampal neurons showed localization to both pre- and post-synapse. Figure 1g-i: immunogold EM of ADF in mouse CA1 and CA3 stratum radiatum showed localization to both pre- and post-synapse, with higher abundance in the former.. Experimental description: M&M: "Preembedding electron microscopy Two mice were perfused with 2% paraformaldehyde ..." antibody: rabbit anti-ADF (1:5,000; Sigma Aldrich)
Gene products: Dstn

Annotated activities:
1. activity of Dstn [PMID 22046357]
   occurs in: postsynapse (part of glutamatergic synapse (part of hippocampal formation)) [PMID 22046357]